# flavonol 7-O-beta-glucosyltransferase
EC 2.4.1.237
Class: Transferases > Glycosyltransferases > Hexosyltransferases
Systematic name: UDP-glucose:flavonol 7-O-beta-D-glucosyltransferase
Also called: UDP-glucose:flavonol 7-O-glucosyltransferase

[Reaction]
- UDP-glucose + a flavonol = UDP + a flavonol 7-O-beta-D-glucoside

[Reactions in KEGG]
- Quercetin + UDP-glucose <=> Quercimeritrin + UDP (R06810)
- UDP-glucose + Flavonol <=> UDP + Flavonol 7-O-beta-D-glucoside (R07338)

[Substrates]
- UDP-glucose; flavonol

[Products]
- UDP; flavonol 7-O-beta-D-glucoside

[Comment]
- Acts on the flavonols gossypetin (8-hydroxyquercetin) and to a lesser extent on quercetin, kaempferol and myricetin.

[History]
- EC 2.4.1.237 created 2004

[References]
- Stich K et al. UDP-glucose: flavonol 7-O-glucosyltransferase activity in flower extracts of Chrysanthemum segetum. Z Naturforsch [C] 52:153-8 (1997) PMID:9167271
